MNXR118313: glycerol-3-phosphate 2-O-acyltransferase

Reaction: 2-omega-hydroxy-C22:0-LPA (MNXM114592) + CoA (MNXM727276) = 22-hydroxy-docosanoyl-CoA (MNXM114738) + sn-glycerol 3-phosphate (MNXM66)
Mass and charge balanced.
Compounds:
- 2-omega-hydroxy-C22:0-LPA (MNXM114592; metacycM:CPD-14827), C25H49O8P, charge -2, SMILES O=C(CCCCCCCCCCCCCCCCCCCCCO)O[C@H](CO)COP(=O)([O-])[O-]
- CoA (MNXM727276; chebi:57287), C21H32N7O16P3S, charge -4, SMILES CC(C)(COP(=O)([O-])OP(=O)([O-])OC[C@H]1O[C@@H](N2C=NC3=C2N=CN=C3N)[C@H](O)[C@@H]1OP(=O)([O-])[O-])[C@@H](O)C(=O)NCCC(=O)NCCS
- 22-hydroxy-docosanoyl-CoA (MNXM114738; metacycM:CPD-14826), C43H74N7O18P3S, charge -4, SMILES CC(C)(COP(=O)([O-])OP(=O)([O-])OC[C@H]1O[C@@H](N2C=NC3=C2N=CN=C3N)[C@H](O)[C@@H]1OP(=O)([O-])[O-])[C@@H](O)C(=O)NCCC(=O)NCCSC(=O)CCCCCCCCCCCCCCCCCCCCCO
- sn-glycerol 3-phosphate (MNXM66; chebi:57597), C3H7O6P, charge -2, SMILES O=P([O-])([O-])OC[C@H](O)CO
EC numbers: 2.3.1.198 (glycerol-3-phosphate 2-O-acyltransferase)

The same reaction in each source database:
- MetaCyc RXN-13803: 22-hydroxy-docosanoyl-CoA + sn-glycerol 3-phosphate = coenzyme A + 2-omega-hydroxy-C22:0-LPA
- ModelSEED rxn47519: Glycerol-3-phosphate + 22-hydroxy-docosanoyl-CoA = CoA + 1-lyso-2-C22:0-omega-hydroxyl-phosphatidic acid
